Possible Homo sapiens genes, matched automatically to the figure's text: TRPA1, APP, CASP3
Possible Mus musculus genes, matched automatically to the figure's text: Trpa1, App, Casp3

Caption: Multiple pathways via which MGO induces oxidative stress, pain, anxiolytic effects, and ageing. The pathways activated by MGO induce oxidative stress, which may play a role in ageing. The formation of AGEs involves nonenzymatic reactions that occur when sugars or dicarbonyl compounds, such as MGO, are reduced. Research has been conducted on the connection between neuropathic pain and the transient receptor potential ankyrin 1 (TRPA1) pathway. MGO mediates the anxiolytic effect via the modulation of GABAergic actions. MGO mediates ERK-, JNK-, and p38-dependent endothelial cell inflammatory responses, which may occur independently of oxidative stress. In addition, BCL2-associated X protein (BAX) accesses mitochondria to induce cytochrome c release, and Bcl-2 inhibits BAX translocation from cytosol to mitochondria during relevant apoptosis. MGO induces the expression of phosphorylated tau protein and increases the expression of protein phosphatase 2A (PP2A) and glycogen synthase kinase-3β (GSK-3β). A reduction in Aβ deposition can eventually improve learning and memory ability. AGE interaction with the receptor for AGEs (RAGE) carries an implication for AD. Glycated Aβ (Aβ-AGE) can aggravate an AD-like pathology via the receptor for the RAGE pathway. MGO increases intracellular calcium in sensory neurons and produces neuropathic pain via the cation TRPA1 channel.
Paper: Methylglyoxal in the Brain: From Glycolytic Metabolite to Signalling Molecule. Zeyong Yang, et al. Molecules. 2022 Nov;27(22):7905. PMC9696358, F2
Pathway figure: Methylglyoxal in the Brain: From Glycolytic Metabolite to Signalling Molecule
